Organism: Chloroflexus sp. Y-400-fl
Source: RegPrecise 3
Regulator type: Transcription factor
Regulation mode: repressor
Size: 14 genes in 1 operons
Method: comparative genomics reconstruction; positions are relative to the first gene's start codon

Regulated operons:
- COG3459-Caur_3857-Caur_3858-Caur_3859-Caur_3860-tolB-Caur_3862-Caur_3863-Caur_3864-COG5368-bglR-Caur_3867-GH35-bglX. Sites: CGTATGAAACGTTACACAAA at -193 (score 5.9); GTAATGAAACGTTTCATACC at -88 (score 6.1). Genes: COG3459 (Chy400_4165): Cellobiose phosphorylase; Caur_3857 (Chy400_4166): Putative sugar ABC transporter, solute-binding component; Caur_3858 (Chy400_4167): Putative sugar ABC transporter, solute-binding component; Caur_3859 (Chy400_4168): Putative sugar ABC transporter, inner membrane component; Caur_3860 (Chy400_4169): Putative sugar ABC transporter, inner membrane component; tolB (Chy400_4170): Hypothetical six-bladed beta-propeller, TolB-like protein; Caur_3862 (Chy400_4171): hypothetical protein; Caur_3863 (Chy400_4172): Putative sugar ABC transporter, inner membrane component; Caur_3864 (Chy400_4173): Putative sugar ABC transporter, inner membrane component; COG5368 (Chy400_4174): conserved hypothetical protein; bglR (Chy400_4175): Putative beta-glucoside utilization pathway transcriptional regulator, LacI family; Caur_3867 (Chy400_4176): conserved hypothetical protein; GH35 (Chy400_4177): glycoside hydrolase family 35; bglX (Chy400_4178): Beta-glucosidase-related glycosidase.

Regulon: Caur_3866 regulon
Biological process: Beta-glucosides utilization
Effector: Beta-glucoside
Regulator family: LacI
Regulator locus tag: Chy400_4175
Regulog: Caur_3866 - Chloroflexia
